Organism: Homo sapiens
Location: Membrane; Multi-pass membrane protein
General function: Involved in transporter activity
Specific function: Mediates iodide uptake in the thyroid gland.
Domains: SSF (PF00474)

Associated metabolites
Sodium

Pathways
Thyroid hormone synthesis (SMP00716)

Gene Ontology
Biological process: cellular nitrogen compound metabolic process; cellular response to cAMP; thyroid hormone generation; cellular response to gonadotropin stimulus
Cellular component: integral to membrane; plasma membrane; nucleus
Component: membrane; cell part
Function: transporter activity
Molecular function: iodide transmembrane transporter activity; sodium:iodide symporter activity
Process: establishment of localization; transport; transmembrane transport

References
PMID 15489334, PMID 15057824, PMID 8806637, PMID 9329364, PMID 9171822, PMID 9745458, PMID 9486973, PMID 10487695

Protein: Sodium/iodide cotransporter (gene SLC5A5, UniProt Q92911, HMDBP02860, locus 19p13.11); also called Na(+)/I(-) cotransporter, Na(+)/I(-) symporter, Sodium-iodide symporter, Solute carrier family 5 member 5